Relations of Homo sapiens PHF20 in PhosphoSitePlus, through Pathway Commons

PHF20 has its phosphorylation controlled by AKT1 [PMID 22334668, 22975685].